EC 1.5.3.13: N1-acetylpolyamine oxidase (BRENDA) (part 1 of 2)
Synonyms: APAO, AtPAO5, Bjpao2, HPAO, hPAO-1, More, MPAO, N1-acetyl polyamine oxidase, N1-acetylpolyamine oxidase, PAO, PAO5, PAOh1, polyamine oxidase, SelPAO5
BRENDA pathways: alanine metabolism
KEGG pathways: Arginine and proline metabolism; Pantothenate and CoA biosynthesis; beta-Alanine metabolism
MetaCyc pathways: beta-alanine biosynthesis IV; spermine and spermidine degradation I; spermine and spermidine degradation III

Protein:
- Homo sapiens, Cricetulus griseus, Rattus norvegicus [Jaervinen 2006, Järvinen 2005, Basu 2009, Takao 2010, Han 2009, Moriya 2012, Moriya 2014]
- A0A0M3VGH5; Selaginella lepidophylla [Sagor 2015, Tavladoraki 2016]
- A0A0N7IZL9; Branchiostoma japonicum [Wang 2016]
- PAO5 (Q9SU79); Arabidopsis thaliana [Tavladoraki 2016, Kim 2014]
- PAOX (Q6QHF9); Homo sapiens [Vujcic 2003, Wang 2005, Keinaenen 2018, Khomutov 2018]
- Paox (Q8C0L6); Mus musculus [Royo 2005, Bianchi 2006, Wu 2003, Sjogren 2017, Di Paolo 2019]

Natural substrates and products:
- PAO expression is inducible by polyamine analogues and thus may contribute to the inhibition of cell growth; Homo sapiens [Vujcic 2003]
- N1,N12-diacetylspermine + O2 + H2O -> ?; Homo sapiens [Jaervinen 2006]
- N1-acetylspermidine + O2 + H2O -> ?; Homo sapiens [Jaervinen 2006]
- N1-acetylspermidine + O2 + H2O -> putrescine + 3-acetamidopropanal + H2O2; Homo sapiens [Moriya 2012]
- N1-acetylspermidine + O2 + H2O -> putrescine + 3-acetamidopropanal + H2O2 (the enzyme is involved in polyamine catabolism. The enzyme is a constitutively expressed enzyme that catalyzes the oxidative cleavage of N1-acetylpolyamines to yield a less basic polyamine, 3-acetylamidopropanal, and hydrogen peroxide); Homo sapiens [Moriya 2014]
- N1-acetylspermine + O2 + H2O -> ?; Homo sapiens [Jaervinen 2006]
- N1-acetylspermine + O2 + H2O -> spermidine + 3-acetamidopropanal + H2O2; Homo sapiens [Moriya 2012]

Substrates and products:
- Bjpao2 shows no activity with spermine; Branchiostoma japonicum [Wang 2016]
- PAOX naturally metabolizes achiral N1-acetylated polyamines, displays aldehyde-controllable stereospecificity with chiral 1-methylated polyamines, like (R)- and (S)-1-methylspermidine; Homo sapiens [Keinaenen 2018]
- assay method development and validation, evaluation of quantitative determination of reaction products, overview; Homo sapiens [Moriya 2012]
- no activity with spermidine; Homo sapiens, Mus musculus [Vujcic 2003, Wu 2003]
- no efficient hydrolysis of: spermine, spermidine and N8-acetylspermidine, SL-11144, SL-11150, SL-11158 and SL-11156; Homo sapiens [Wang 2005]
- no production of spermidine from bis-alpha-methylspermine, hPAO; Homo sapiens [Järvinen 2005]
- no substrate: N1-acetyl-3-methylspermidine; Homo sapiens [Khomutov 2018]
- (R)-alpha-methylspermidine + O2 + H2O -> ? (PAO supplemented with benzaldehyde predominantly catalyzes the cleavage of (R)-isomer of alpha-methylspermidine, whereas in the presence of pyridoxal the (S)-alpha-methylspermidine is preferred); Homo sapiens [Jaervinen 2006]
- (S)-alpha-methylspermidine + O2 + H2O -> ? (PAO supplemented with benzaldehyde predominantly catalyzes the cleavage of (R)-isomer of alpha-methylspermidine, whereas in the presence of pyridoxal the (S)-alpha-methylspermidine is preferred); Homo sapiens [Jaervinen 2006]
- (S)-N1-(2-methyl-1-butyl)-N11-ethyl-4,8-diazaundecane-1,11-diamine + O2 + H2O -> ?; Homo sapiens [Wang 2005]
- 1-amino-8-acetamido-5-azanonane + O2 + H2O -> ? (less preferred substrate); Homo sapiens [Jaervinen 2006]
- 3-[4-(3-aminopropoxy)butoxy]-N-benzylpropan-1-amine + O2 + H2O -> ?; Mus musculus [Di Paolo 2019]
- alpha-methylspermidine + O2 + H2O -> ? (weak oxidation in presence of benzaldehyde, no oxidation without benzaldehyde); Homo sapiens [Järvinen 2005]
- alpha-methylspermine + O2 + H2O -> ? (oxidation in presence of benzaldehyde, no oxidation without benzaldehyde); Homo sapiens [Järvinen 2005]
- alpha-methylspermine + O2 + H2O -> spermidine + alpha-methylspermidine + ?; Homo sapiens [Jaervinen 2006]
- bis-alpha,alpha'-methylspermine + O2 + H2O -> alpha-methylspermidine + ?; Homo sapiens [Jaervinen 2006]
- N-[(2R)-4-[(4-aminobutyl)amino]butan-2-yl]pyridine-4-carboxamide + O2 + H2O -> putrescine + (3R)-3-[(pyridin-4-yl)amino]butanal + H2O2; Homo sapiens [Keinaenen 2018]
- N-[(2S)-4-[(4-aminobutyl)amino]butan-2-yl]pyridine-4-carboxamide + O2 + H2O -> putrescine + (3S)-3-[(pyridin-4-yl)amino]butanal + H2O2; Homo sapiens [Keinaenen 2018]
- N1,N11-bis(ethyl)-norspermine + O2 + H2O -> ?; Mus musculus [Wu 2003]
- N1,N11-diacetylnorspermine + O2 + H2O -> ?; Homo sapiens [Jaervinen 2006]
- N1,N11-didansylnorspermine + O2 + H2O -> 1-dansylnorspermidine + 1-dansylamido-3-propanal + H2O2; Cricetulus griseus, Rattus norvegicus [Takao 2010]
- N1,N11-didansylnorspermine + O2 + H2O -> ? + H2O2; Homo sapiens [Moriya 2012]
- N1,N11-diethylnorspermine + O2 + H2O -> ?; Homo sapiens [Vujcic 2003]
- N1,N12-bis(ethyl)-spermine + O2 + H2O -> ?; Mus musculus [Wu 2003]
- N1,N12-bisethylspermine + H2O -> ? (mechanistic studies); Mus musculus [Royo 2005]
- N1,N12-diacetylspermine + O2 + H2O -> ?; Homo sapiens [Vujcic 2003, Wang 2005]
- N1,N12-diacetylspermine + O2 + H2O -> N1-acetylspermidine + 3-acetamidopropanal + H2O2 (N1-acetylspermine is first liberated as a product and then oxidized further to putrescine); Homo sapiens [Vujcic 2003]
- N1,N12-diethylspermine + O2 + H2O -> ?; Homo sapiens [Vujcic 2003]
- N1,N14-diethylhomospermine + O2 + H2O -> ?; Homo sapiens [Vujcic 2003]
- N1-(3-[[(thiophen-2-yl)methyl]amino]propyl)octane-1,8-diamine + O2 + H2O -> octane-1,8-diamine + N1-[(thiophen-2-yl)methyl]propanal + H2O2; Mus musculus [Di Paolo 2019]
- N1-[(naphthalen-2-yl)methyl]spermine + O2 + H2O -> spermidine + N1-[(naphthalen-2-yl)methyl]propanal + H2O2; Mus musculus [Di Paolo 2019]
- N1-[(pyridin-2-yl)methyl]spermine + O2 + H2O -> spermidine + N1-[(pyridin-2-yl)methyl]propanal + H2O2; Mus musculus [Di Paolo 2019]
- N1-[(thiophen-2-yl)methyl]dodecane-1,12-diamine + O2 + H2O -> ?; Mus musculus [Di Paolo 2019]
- N1-[(thiophen-2-yl)methyl]spermine + O2 + H2O -> spermidine + N1-[(thiophen-2-yl)methyl]propanal + H2O2; Mus musculus [Di Paolo 2019]
- N1-acetyl-2-methylspermidine + O2 + H2O -> putrescine + N-(2-methyl-3-oxopropyl)acetamide + H2O2; Homo sapiens [Khomutov 2018]
- N1-acetyl-8-methylspermidine + O2 + H2O -> pentane-1,4-diamine + 3-acetamidopropanal + H2O2; Homo sapiens [Khomutov 2018]
- N1-acetylspermidine + O2 + H2O -> ?; Homo sapiens [Vujcic 2003, Wang 2005]
- N1-acetylspermidine + O2 + H2O -> ? (strongly preferred substrat, hPAO); Homo sapiens [Järvinen 2005]
- N1-acetylspermidine + O2 + H2O -> putrescine + 3-acetamidopropanal; Homo sapiens [Vujcic 2003]
- N1-acetylspermidine + O2 + H2O -> putrescine + 3-acetamidopropanal + H2O2; Homo sapiens [Moriya 2014, Keinaenen 2018]
- N1-acetylspermidine + O2 + H2O -> putrescine + 3-acetamidopropanal + H2O2 (oxidized at the carbon on the exo-side of the N4-nitrogen); Mus musculus [Wu 2003]
- N1-acetylspermine + O2 + H2O -> ?; Homo sapiens [Vujcic 2003, Wang 2005]
- N1-acetylspermine + O2 + H2O -> spermidine + 3-acetamidopropanal + H2O2; Mus musculus, Arabidopsis thaliana, Selaginella lepidophylla, Branchiostoma japonicum [Bianchi 2006, Tavladoraki 2016, Wang 2016, Sjogren 2017, Di Paolo 2019]
- N1-acetylspermine + O2 + H2O -> spermidine + 3-acetamidopropanal + H2O2 (PAO preferentially oxidizes acetylspermine or acetylspermidine over spermine); Homo sapiens [Vujcic 2003]
- N1-acetylspermine + O2 + H2O -> spermidine + 3-acetamidopropanal + H2O2 (at pH 6.5, substrate preference is in the following decreasing order: thermospermine, N1-acetylspermine, norspermine, spermine, spermidine. Spermidine is catabolized at a very low rate. At pH 7.5, substrate preference is in the following decreasing order: spermine, norspermine, N1-acetylspermine, thermospermine, spermidine. Spermidine is catalyzed at a very low rate); Arabidopsis thaliana [Kim 2014]
- N1-acetylspermine + O2 + H2O -> spermidine + 3-acetamidopropanal + H2O2 (at pH 8.0, the substrate preference in decreasing order is as follows: spermine/thermospermine, N1-acetylspermine, norspermine, spermidine. At pH 7.0, the substrate preference in decreasing order is as follows: thermospermine, norspermine, spermine, N1-acetylspermine, spermidine); Selaginella lepidophylla [Sagor 2015]
- N1-acetylspermine + O2 + H2O -> spermidine + 3-acetamidopropanal + H2O2 (oxidized at the carbon on the exo-side of the N4-nitrogen); Mus musculus [Wu 2003]
- N1-benzoyl-(R)-alpha-methylspermidine + O2 + H2O -> putrescine + N-[(2R)-4-oxobutan-2-yl]benzamide + H2O2; Homo sapiens [Keinaenen 2018]
- N1-benzoyl-(S)-alpha-methylspermidine + O2 + H2O -> putrescine + N-[(2S)-4-oxobutan-2-yl]benzamide + H2O2; Homo sapiens [Keinaenen 2018]
- N1-benzyldodecane-1,12-diamine + O2 + H2O -> dodecane-1,12-diamine + N1-benzylpropanal + H2O2; Mus musculus [Di Paolo 2019]
- N1-benzylspermine + O2 + H2O -> spermidine + 3-(benzylamino)propanal + H2O2; Mus musculus [Di Paolo 2019]
- N1-cyclopropylmethyl-N11-ethylnorspermine + O2 + H2O -> ?; Homo sapiens [Han 2009]
- N1-ethyl-N11-(cycloheptyl)methyl-4,8-diazaundecane-1,11-diamine + O2 + H2O -> ?; Homo sapiens [Wang 2005]
- N1-ethyl-N11-(cyclopropyl)methyl-4,8-diazaundecane + O2 + H2O -> ?; Homo sapiens [Wang 2005]
- N1-phenyl-(R)-alpha-methylspermidine + O2 + H2O -> putrescine + (3R)-3-anilinobutanal + H2O2; Homo sapiens [Keinaenen 2018]
- N1-phenyl-(S)-alpha-methylspermidine + O2 + H2O -> putrescine + (3S)-3-anilinobutanal + H2O2; Homo sapiens [Keinaenen 2018]
- spermidine + O2 + H2O -> ? (no activity in absence of aldehydes, weak activity in presence of aldehydes); Homo sapiens [Jaervinen 2006]
- spermidine + O2 + H2O -> ? (weak oxidation in presence of benzaldehyde, no oxidation without benzaldehyde); Homo sapiens [Järvinen 2005]
- spermine + O2 + H2O -> ? (oxidation in presence of benzaldehyde, no oxidation without benzaldehyde); Homo sapiens [Järvinen 2005]
- spermine + O2 + H2O -> ? (poor substrate); Mus musculus [Wu 2003]
- spermine + O2 + H2O -> ? (rather poor substrate for hPAO, aldehyde supplementation greatly increased its degradation); Homo sapiens [Jaervinen 2006]
- spermine + O2 + H2O -> ? (weak activity); Homo sapiens [Vujcic 2003]
- spermine + O2 + H2O -> spermidine + 3-aminopropanal + H2O2; Mus musculus [Sjogren 2017]
- spermine + O2 + H2O -> spermidine + 3-aminopropanal + H2O2 (least favoured substrate); Homo sapiens [Vujcic 2003]

Cofactors:
- FAD; Homo sapiens [Vujcic 2003]
- FAD (1 mol of noncovalently bound FAD/mol of enzyme); Mus musculus [Wu 2003]
- FAD (dependent on); Homo sapiens [Moriya 2012]

Inhibitors (-):
- no inhibition at pH 7.5: 1,8-diaminooctane. Comparative study on murine PAO (mPAO) and SMO (mSMO) inhibition. The different behaviour displayed by 1,12-diaminododecane towards mPAO and mSMO reveals the occurrence of basic differences in the ligand binding mode of the two enzymes, the first enzyme interacting mainly with substrate secondary amino groups and the second one with substrate primary amino groups. The data provide the basis for the development of novel and selective inhibitors able to discriminate between mammalian SMO and PAO activities; Mus musculus [Bianchi 2006]
- no inhibitory activity: N-(3-aminopropyl)-N-2-propynyl-1,4-butanediamine and N-[3-(2-propynylamino)propyl]-1,4-butanediamine; Homo sapiens [Moriya 2014]
- 1,12-diaminododecane (1,12-diaminododecane derivatives could represent good candidates for the development of novel highly specific mPAO inhibitors); Mus musculus [Bianchi 2006]
- 6,6'-[ethane-1,2-diyldi(piperidine-4,1-diyl)]bis[N-[(2-methoxyphenyl)methyl]hexan-1-amine] (17fold selectivity for spermine oxidase over polyamine oxidase); Mus musculus [Di Paolo 2019]
- Chlorhexidine; Mus musculus [Di Paolo 2019]
- guazatine; Mus musculus [Bianchi 2006]
- MDL72527; Mus musculus, Homo sapiens [Bianchi 2006, Moriya 2012]
- MDL72527 (irreversible. In addition to the covalent adduct, a second MDL72527 molecule is bound in the active site. Binding of MDL72527 is accompanied by altered conformations in the APAO backbone); Mus musculus [Sjogren 2017]
- methoctramine (120fold selectivity for spermine oxidase over polyamine oxidase); Mus musculus [Di Paolo 2019]
- N,N'-butanedienyl butanediamine (i.e. MDL 72527 or CPC-200, a small molecule specific inhibitor of polyamine oxidase, effectively blocks androgen-induced reactive oxygen species production in human prostate cancer cells, as well as significantly delays prostate cancer progression and death in animals developing spontaneous prostate cancer); Homo sapiens [Basu 2009]
- N,N-di-2,3-butadienyl-1,4-butanediamine (i.e. MDL 72527, strong inhibition); Homo sapiens [Moriya 2014]
- N-(3-aminopropyl)-N-2,3-butadienyl-1,4-butanediamine (strong inhibition); Homo sapiens [Moriya 2014]
- N-(3-aminopropyl)-N-2-propenyl-1,4-butanediamine (moderate inhibition); Homo sapiens [Moriya 2014]
- N-[3-(2,3-butadienylamino)propyl]-1,4-butanediamine (strong inhibition); Homo sapiens [Moriya 2014]
- N-[3-(2-propenylamino) propyl]-1,4-butanediamine (moderate inhibition); Homo sapiens [Moriya 2014]
- N-prenylagmatine; Mus musculus [Bianchi 2006]
- N1,N1'-(pentane-1,5-diyl)bis[N6-[(2-methoxyphenyl)methyl]hexane-1,6-diamine] (9fold selectivity for spermine oxidase over polyamine oxidase); Mus musculus [Di Paolo 2019]
- N1,N4-bis(2,3-butadienyl)-1,4-butanediamine (2.5 mM, 70% inhibition of N1-acetylspermine oxidation); Branchiostoma japonicum [Wang 2016]
- N1,N4-bis(2,3-butadienyl)-1,4-butanediamine (i.e. MDL 72,527); Homo sapiens [Wang 2005]
- N1,N7-bis(6-[[(2-methoxyphenyl)methyl]amino]hexyl)heptane-1,7-diamine (40fold selectivity for spermine oxidase over polyamine oxidase); Mus musculus [Di Paolo 2019]
- N8-acetylspermine; Mus musculus [Wu 2003]
- putrescine; Mus musculus [Wu 2003]
- SL-11144 (0.01 mM, 80% inhibition); Homo sapiens [Wang 2005]
- SL-11150 (0.01 mM, complete inhibition); Homo sapiens [Wang 2005]
- SL-11158 (0.01 mM, complete inhibition); Homo sapiens [Wang 2005]
- spermidine; Mus musculus [Wu 2003]
- spermine; Mus musculus [Wu 2003]

Ki:
- 0.00001 mM for methoctramine (pH 7.5, 37°C); Mus musculus [Di Paolo 2019]
- 0.000047 mM for N1,N7-bis(6-[[(2-methoxyphenyl)methyl]amino]hexyl)heptane-1,7-diamine (pH 7.5, 37°C); Mus musculus [Di Paolo 2019]
- 0.00044 mM for 6,6'-[ethane-1,2-diyldi(piperidine-4,1-diyl)]bis[N-[(2-methoxyphenyl)methyl]hexan-1-amine] (pH 7.5, 37°C); Mus musculus [Di Paolo 2019]
- 0.00045 mM for guazatine (pH 7.5, 25°C); Mus musculus [Bianchi 2006]
- 0.00053 mM for N1,N1'-(pentane-1,5-diyl)bis[N6-[(2-methoxyphenyl)methyl]hexane-1,6-diamine] (pH 7.5, 37°C); Mus musculus [Di Paolo 2019]
- 0.0008 mM for N-prenylagmatine (pH 7.5, 25°C); Mus musculus [Bianchi 2006]
- 0.00125 mM for Chlorhexidine (pH 7.5, 37°C); Mus musculus [Di Paolo 2019]
- 0.008 mM for 1,12-diaminododecane (pH 7.5, 25°C); Mus musculus [Bianchi 2006]
- 0.021 mM for MDL72527 (pH 7.5, 25°C); Mus musculus [Bianchi 2006]
- 0.07 mM for N8-acetylspermine; Mus musculus [Wu 2003]
- 0.19 mM for spermidine; Mus musculus [Wu 2003]
- 0.75 mM for spermine; Mus musculus [Wu 2003]
- 1 mM for putrescine; Mus musculus [Wu 2003]

KM:
- kinetic characteristics of the degradation of spermidine, racemic, and different isomers of alpha-methylspermidine by human polyamine oxidase in the presence of different aldehydes. Kinetic values of spermine and different diastereomers of bis-alpha,alpha'-methylspermine for human polyamine oxidase in the presence of different aldehydes; Homo sapiens [Jaervinen 2006]
- 0.000025 mM for N1-[(naphthalen-2-yl)methyl]spermine (pH 7.5, 37°C); Mus musculus [Di Paolo 2019]
- 0.000044 mM for N1-[(thiophen-2-yl)methyl]spermine (pH 7.5, 37°C); Mus musculus [Di Paolo 2019]
- 0.0002 mM for N1-benzoyl-(S)-alpha-methylspermidine (pH 9, 25°C); Homo sapiens [Keinaenen 2018]
- 0.0002 mM for N1-benzylspermine (pH 7.5, 37°C); Mus musculus [Di Paolo 2019]
- 0.00052 mM for N1-[(pyridin-2-yl)methyl]spermine (pH 7.5, 37°C); Mus musculus [Di Paolo 2019]
- 0.0008 mM for N-[(2S)-4-[(4-aminobutyl)amino]butan-2-yl]pyridine-4-carboxamide (pH 9, 25°C); Homo sapiens [Keinaenen 2018]
- 0.00085 mM for N1-acetylspermine (pH 8.0); Homo sapiens [Wang 2005]
- 0.001 mM for N1-(3-[[(thiophen-2-yl)methyl]amino]propyl)octane-1,8-diamine (pH 7.5, 37°C); Mus musculus [Di Paolo 2019]
- 0.0011 mM for N1-acetylspermine; Homo sapiens [Jaervinen 2006]
- 0.0012 mM for N1-benzoyl-(R)-alpha-methylspermidine (pH 9, 25°C); Homo sapiens [Keinaenen 2018]
- 0.0016 mM for N1-phenyl-(R)-alpha-methylspermidine (pH 9, 25°C); Homo sapiens [Keinaenen 2018]
- 0.0019 mM for N1-acetylspermine (37°C, pH 7.5); Arabidopsis thaliana [Kim 2014]
- 0.002 mM for N1-phenyl-(R)-alpha-methylspermidine (pH 9, 25°C); Homo sapiens [Keinaenen 2018]
- 0.0021 mM for N1-acetylspermidine (pH 8.0); Homo sapiens [Wang 2005]
- 0.0027 mM for N1,N11-diacetylnorspermine; Homo sapiens [Jaervinen 2006]
- 0.003 mM for N1-acetylspermine (wild-type, pH 9, 30°C); Mus musculus [Sjogren 2017]
- 0.0036 mM for N-[(2R)-4-[(4-aminobutyl)amino]butan-2-yl]pyridine-4-carboxamide (pH 9, 25°C); Homo sapiens [Keinaenen 2018]
- 0.0082 mM for N1-acetylspermidine (pH 9, 25°C); Homo sapiens [Keinaenen 2018]
- 0.0093 mM for spermine (addition of 5 mM benzyldehyde, hPAO); Homo sapiens [Järvinen 2005]
- 0.011 mM for alpha-methylspermine (without benzyladehyde, kinetic value for the methylated end, hPAO); Homo sapiens [Järvinen 2005]
- 0.012 mM for alpha-methylspermine (without benzyladehyde, kinetic value for the unmethylated end, hPAO); Homo sapiens [Järvinen 2005]
- 0.014 mM for N1-acetylspermidine; Homo sapiens [Jaervinen 2006]
- 0.014 mM for N1-acetylspermidine (without benzyladehyde, hPAO); Homo sapiens [Järvinen 2005]
- 0.015 mM for spermidine (addition of 5 mM benzyldehyde, hPAO); Homo sapiens [Järvinen 2005]
- 0.016 mM for alpha-methylspermidine (addition of 5 mM benzyldehyde, hPAO); Homo sapiens [Järvinen 2005]
- 0.017 mM for alpha-methylspermine (without benzyladehyde, kinetic value for the methylated end, hPAO); Homo sapiens [Järvinen 2005]
- 0.019 mM for alpha-methylspermine (without benzyladehyde, kinetic value for the unmethylated end, hPAO); Homo sapiens [Järvinen 2005]
- 0.0218 mM for N1-acetylspermine (37°C, pH 6.5); Arabidopsis thaliana [Kim 2014]
- 0.025 mM for N1-benzyldodecane-1,12-diamine (pH 7.5, 37°C); Mus musculus [Di Paolo 2019]
- 0.028 mM for N1-acetylspermidine (addition of 5 mM benzyldehyde, hPAO); Homo sapiens [Järvinen 2005]
- 0.0369 mM for N1-acetylspermine (37°C, pH 8.0, wild-type enzyme); Branchiostoma japonicum [Wang 2016]
- 0.043 mM for N1-acetylspermine (37°C, pH 8.0, mutant enzyme K315M); Branchiostoma japonicum [Wang 2016]
- 0.046 mM for N1-acetylspermine (37°C, pH 8.0, mutant enzyme T467Y); Branchiostoma japonicum [Wang 2016]
- 0.047 mM for spermine; Homo sapiens [Jaervinen 2006]
- 0.047 mM for spermine (without benzyladehyde, hPAO); Homo sapiens [Järvinen 2005]
- 0.058 mM for N1-acetylspermine (37°C, pH 8.0, mutant enzyme T467S); Branchiostoma japonicum [Wang 2016]
- 0.06 mM for 3-[4-(3-aminopropoxy)butoxy]-N-benzylpropan-1-amine (pH 7.5, 37°C); Mus musculus [Di Paolo 2019]
- 0.062 mM for N1-acetylspermine (37°C, pH 8.0, mutant enzyme H69E); Branchiostoma japonicum [Wang 2016]
- 0.071 mM for N1-acetylspermine (37°C, pH 8.0, mutant enzyme H69Q); Branchiostoma japonicum [Wang 2016]
- 0.089 mM for N1-[(thiophen-2-yl)methyl]dodecane-1,12-diamine (pH 7.5, 37°C); Mus musculus [Di Paolo 2019]
- 0.1 mM for N1-acetylspermine (mutant N313A, pH 9, 30°C); Mus musculus [Sjogren 2017]
- 0.12 mM for N1-acetylspermine (mutant N313T, pH 9, 30°C); Mus musculus [Sjogren 2017]
- 0.2 mM for N1-acetylspermine (mutant N313D, pH 9, 30°C); Mus musculus [Sjogren 2017]
- 0.2 mM for N1-acetylspermine (mutant N313L, pH 9, 30°C); Mus musculus [Sjogren 2017]
- 0.382 mM for N1-acetylspermine (pH 7.5, 37°C); Mus musculus [Di Paolo 2019]
- 11 mM for spermine (mutant N313T, pH 9, 30°C); Mus musculus [Sjogren 2017]
- 6 mM for spermine (mutant N313D, pH 9, 30°C); Mus musculus [Sjogren 2017]
- 7 mM for spermine (mutant N313L, pH 9, 30°C); Mus musculus [Sjogren 2017]
- 8 mM for spermine (wild-type, pH 9, 30°C); Mus musculus [Sjogren 2017]
- 9 mM for spermine (mutant N313A, pH 9, 30°C); Mus musculus [Sjogren 2017]

kcat:
- kinetic characteristics of the degradation of spermidine, racemic, and different isomers of alpha-methylspermidine by human polyamine oxidase in the presence of different aldehydes. Kinetic values of spermine and different diastereomers of bis-alpha,alpha'-methylspermine for human polyamine oxidase in the presence of different aldehydes; Homo sapiens [Jaervinen 2006]
- 0.00001 s-1 for N-[(2S)-4-[(4-aminobutyl)amino]butan-2-yl]pyridine-4-carboxamide (pH 9, 25°C); Homo sapiens [Keinaenen 2018]
- 0.00003 s-1 for N1-phenyl-(R)-alpha-methylspermidine (pH 9, 25°C); Homo sapiens [Keinaenen 2018]
- 0.00014 s-1 for N1-phenyl-(R)-alpha-methylspermidine (pH 9, 25°C); Homo sapiens [Keinaenen 2018]
- 0.0004 s-1 for spermine; Homo sapiens [Jaervinen 2006]
- 0.0052 s-1 for N-[(2R)-4-[(4-aminobutyl)amino]butan-2-yl]pyridine-4-carboxamide (pH 9, 25°C); Homo sapiens [Keinaenen 2018]
- 0.025 s-1 for N1-acetylspermine (37°C, pH 6.5); Arabidopsis thaliana [Kim 2014]
- 0.03 s-1 for N1-benzoyl-(S)-alpha-methylspermidine (pH 9, 25°C); Homo sapiens [Keinaenen 2018]
- 0.084 s-1 for N1-acetylspermine (37°C, pH 7.5); Arabidopsis thaliana [Kim 2014]
- 0.175 s-1 for spermine (pH 7.6, 30°C); Mus musculus [Wu 2003]
- 0.415 s-1 for N1,N11-bis(ethyl)-norspermine (pH 7.6, 30°C); Mus musculus [Wu 2003]
- 1.93 s-1 for N1,N12-bis(ethyl)-spermine (pH 7.6, 30°C); Mus musculus [Wu 2003]
- 15 s-1 for N1-acetylspermidine (pH 8.0); Homo sapiens [Wang 2005]
- 17 s-1 for N1-acetylspermine; Homo sapiens [Jaervinen 2006]
- 19 s-1 for N1,N11-diacetylnorspermine; Homo sapiens [Jaervinen 2006]
- 2.7 s-1 for N1-acetylspermidine (pH 9, 25°C); Homo sapiens [Keinaenen 2018]
- 22 s-1 for N1-acetylspermine (mutant N313T, pH 9, 30°C); Mus musculus [Sjogren 2017]
- 25 s-1 for N1-acetylspermine (mutant N313A, pH 9, 30°C); Mus musculus [Sjogren 2017]
- 25 s-1 for N1-acetylspermine (mutant N313L, pH 9, 30°C); Mus musculus [Sjogren 2017]
- 27 s-1 for N1-acetylspermine (mutant N313D, pH 9, 30°C); Mus musculus [Sjogren 2017]
- 27 s-1 for N1-acetylspermine (wild-type, pH 9, 30°C); Mus musculus [Sjogren 2017]
- 31.7 s-1 for N1-acetylspermine (pH 8.0); Homo sapiens [Wang 2005]
- 4.53 s-1 for N1-acetylspermine (pH 7.6, 30°C); Mus musculus [Wu 2003]
- 4.6 s-1 for N1-benzoyl-(R)-alpha-methylspermidine (pH 9, 25°C); Homo sapiens [Keinaenen 2018]
- 4.85 s-1 for N1-acetylspermidine (pH 7.6, 30°C); Mus musculus [Wu 2003]
- 5.2 s-1 for spermine (mutant N313D, pH 9, 30°C); Mus musculus [Sjogren 2017]
- 7.5 s-1 for spermine (mutant N313L, pH 9, 30°C); Mus musculus [Sjogren 2017]
- 8 s-1 for spermine (wild-type, pH 9, 30°C); Mus musculus [Sjogren 2017]
- 8.5 s-1 for N1-acetylspermidine; Homo sapiens [Jaervinen 2006]
- 8.7 s-1 for spermine (mutant N313T, pH 9, 30°C); Mus musculus [Sjogren 2017]
- 8.8 s-1 for spermine (mutant N313A, pH 9, 30°C); Mus musculus [Sjogren 2017]

kcat/KM:
- 0.8 mM-1 s-1 for spermine (mutant N313T, pH 9, 30°C); Mus musculus [Sjogren 2017]
- 0.9 mM-1 s-1 for spermine (mutant N313D, pH 9, 30°C); Mus musculus [Sjogren 2017]
- 1 mM-1 s-1 for spermine (mutant N313A, pH 9, 30°C); Mus musculus [Sjogren 2017]
- 1 mM-1 s-1 for spermine (wild-type, pH 9, 30°C); Mus musculus [Sjogren 2017]
- 1.1 mM-1 s-1 for spermine (mutant N313L, pH 9, 30°C); Mus musculus [Sjogren 2017]
- 12.3 mM-1 s-1 for N1-acetylspermine (37°C, pH 6.5); Arabidopsis thaliana [Kim 2014]
- 137 mM-1 s-1 for N1-acetylspermine (mutant N313D, pH 9, 30°C); Mus musculus [Sjogren 2017]
- 1400 mM-1 s-1 for N-[(2R)-4-[(4-aminobutyl)amino]butan-2-yl]pyridine-4-carboxamide (pH 9, 25°C); Homo sapiens [Keinaenen 2018]
- 144 mM-1 s-1 for N1-acetylspermine (mutant N313L, pH 9, 30°C); Mus musculus [Sjogren 2017]
- 150 mM-1 s-1 for N1-benzoyl-(S)-alpha-methylspermidine (pH 9, 25°C); Homo sapiens [Keinaenen 2018]
- 175 mM-1 s-1 for N1-acetylspermine (mutant N313T, pH 9, 30°C); Mus musculus [Sjogren 2017]
- 18 mM-1 s-1 for N-[(2S)-4-[(4-aminobutyl)amino]butan-2-yl]pyridine-4-carboxamide (pH 9, 25°C); Homo sapiens [Keinaenen 2018]
- 18 mM-1 s-1 for N1-phenyl-(R)-alpha-methylspermidine (pH 9, 25°C); Homo sapiens [Keinaenen 2018]
- 277 mM-1 s-1 for N1-acetylspermine (mutant N313A, pH 9, 30°C); Mus musculus [Sjogren 2017]
- 330 mM-1 s-1 for N1-acetylspermidine (pH 9, 25°C); Homo sapiens [Keinaenen 2018]
- 3800 mM-1 s-1 for N1-benzoyl-(R)-alpha-methylspermidine (pH 9, 25°C); Homo sapiens [Keinaenen 2018]
- 44 mM-1 s-1 for N1-acetylspermine (37°C, pH 7.5); Arabidopsis thaliana [Kim 2014]
- 71 mM-1 s-1 for N1-phenyl-(R)-alpha-methylspermidine (pH 9, 25°C); Homo sapiens [Keinaenen 2018]
- 9600 mM-1 s-1 for N1-acetylspermine (wild-type, pH 9, 30°C); Mus musculus [Sjogren 2017]

Function:
- method development for determination of polyamines and acetylpolyamines in the polyamine catabolic pathway creating heptafluorobutyryl derivatives of the compounds for TOF and hybrid tandem mass spectrometry, overview; Homo sapiens [Moriya 2012]
- malfunction (loss-of-function mutants contain 2-fold higher thermospermine levels and exhibit delayed transition from vegetative to reproductive growth compared with that of wild-type plants); Arabidopsis thaliana [Kim 2014]
- metabolism (the enzyme is involved in polyamine catabolic pathways, overview); Homo sapiens [Moriya 2012]
- metabolism (the enzyme is involved in polyamine catabolism); Homo sapiens [Moriya 2014]
- physiological function (polyamine oxidation is a major pathway for reactive oxygen species production in prostate, inhibiting this pathway successfully delays prostate cancer progression); Homo sapiens [Basu 2009]
- physiological function (polyaminehomeostasis, plant growth, stress response); Arabidopsis thaliana [Tavladoraki 2016]
- physiological function (the enzyme regulates thermospermine homeostasis through a thermospermine oxidation pathway); Arabidopsis thaliana [Kim 2014]

References:
[Vujcic 2003] Vujcic, S.; Liang, P.; Diegelman, P.; Kramer, D.L.; Porter, C.W. Genomic identification and biochemical characterization of the mammalian polyamine oxidase involved in polyamine back-conversion (2003), Biochem. J., 370, 19-28.
[Royo 2005] Royo, M.; Fitzpatrick, P.F. Mechanistic studies of mouse polyamine oxidase with N1,N12-bisethylspermine as a substrate (2005), Biochemistry, 44, 7079-7084.
[Wang 2005] Wang, Y.; Hacker, A.; Murray-Stewart, T.; Frydman, B.; Valasinas, A.; Fraser, A.V.; Woster, P.M.; Casero Jr, R.A. Properties of recombinant human N1-acetylpolyamine oxidase (hPAO): potential role in determining drug sensitivity (2005), Cancer Chemother. Pharmacol., 56, 83-90.
[Bianchi 2006] Bianchi, M.; Polticelli, F.; Ascenzi, P.; Botta, M.; Federico, R.; Mariottini, P.; Cona, A. Inhibition of polyamine and spermine oxidases by polyamine analogues (2006), FEBS J., 273, 1115-1123.
[Jaervinen 2006] Jaervinen, A.; Keinaenen, T.A.; Grigorenko, N.A.; Khomutov, A.R.; Uimari, A.; Vepsaelaeinen, J.; Naervaenen, A.; Alhonen, L.; Jaenne, J. Guide molecule-driven stereospecific degradation of alpha-methylpolyamines by polyamine oxidase (2006), J. Biol. Chem., 281, 4589-4595.
[Wu 2003] Wu, T.; Yankovskaya, V.; McIntire, W.S. Cloning, sequencing, and heterologous expression of the murine peroxisomal flavoprotein, N1-acetylated polyamine oxidase (2003), J. Biol. Chem., 278, 20514-20525.
[Järvinen 2005] Järvinen, A.; Grigorenko, N.; Khomutov, A.R.; Hyvönen, M.T.; Uimari, A.; Vepsäläinen, J.; Sinervirta, R.; Keinänen, T.A.; Vujcic, S.; Alhonen, L.; Porter, C.W.; Jänne, J. Metabolic stability of alpha-methylated polyamine derivatives and their use as substitutes for the natural polyamines. (2005), J. Biol. Chem., 280, 6595-6601.
[Basu 2009] Basu, H.S.; Thompson, T.A.; Church, D.R.; Clower, C.C.; Mehraein-Ghomi, F.; Amlong, C.A.; Martin, C.T.; Woster, P.M.; Lindstrom, M.J.; Wilding, G. A small molecule polyamine oxidase inhibitor blocks androgen-induced oxidative stress and delays prostate cancer progression in the transgenic adenocarcinoma of the mouse prostate model (2009), Cancer Res., 69, 7689-7695.
[Takao 2010] Takao, K.; Sugita, Y.; Shirahata, A. Assay of N1-acetylpolyamine oxidase activity with N1,N11-didansylnorspermine as the substrate by ion-pair reversed phase high performance liquid chromatography (2010), Biol. Pharm. Bull., 33, 1089-1094.
[Han 2009] Han, Y.; Ren, Y.S.; Cao, C.Y.; Ren, D.M.; Zhou, Y.Q.; Wang, Y.L. Highly expressed N1-acetylpolyamine oxidase detoxifies polyamine analogue N1-cyclopropylmethyl-N11-ethylnorspermine in human lung cancer cell line A549 (2009), Chin. Med. Sci., 122, 1394-1399.
[Moriya 2012] Moriya, S.; Iwasaki, K.; Samejima, K.; Takao, K.; Kohda, K.; Hiramatsu, K.; Kawakita, M. A mass spectrometric method to determine activities of enzymes involved in polyamine catabolism (2012), Anal. Chim. Acta, 748, 45-52.
[Moriya 2014] Moriya, S.S.; Miura, T.; Takao, K.; Sugita, Y.; Samejima, K.; Hiramatsu, K.; Kawakita, M. Development of irreversible inactivators of spermine oxidase and N1-acetylpolyamine oxidase (2014), Biol. Pharm. Bull., 37, 475-480 .
[Sagor 2015] Sagor, G.H.; Inoue, M.; Kim, D.W.; Kojima, S.; Niitsu, M.; Berberich, T.; Kusano, T. The polyamine oxidase from lycophyte Selaginella lepidophylla (SelPAO5), unlike that of angiosperms, back-converts thermospermine to norspermidine (2015), FEBS Lett., 589, 3071-3078 .
[Tavladoraki 2016] Tavladoraki, P.; Cona, A.; Angelini, R. Copper-containing amine oxidases and FAD-dependent polyamine oxidases are key players in plant tissue differentiation and organ development (2016), Front. Plant Sci., 7, 824 .
[Wang 2016] Wang, H.; Liu, B.; Li, H.; Zhang, S. Identification and biochemical characterization of polyamine oxidases in amphioxus Implications for emergence of vertebrate-specific spermine and acetylpolyamine oxidases (2016), Gene, 575, 429-437 .
[Kim 2014] Kim, D.W.; Watanabe, K.; Murayama, C.; Izawa, S.; Niitsu, M.; Michael, A.J.; Berberich, T.; Kusano, T. Polyamine oxidase 5 regulates Arabidopsis growth through Thermospermine oxidase activity (2014), Plant Physiol., 165, 1575-1590 .
[Sjogren 2017] Sjogren, T.; Wassvik, C.; Snijder, A.; Aagaard, A.; Kumanomidou, T.; Barlind, L.; Kaminski, T.; Kashima, A.; Yokota, T.; Fjellstrom, O. The structure of murine N1-acetylspermine oxidase reveals molecular details of vertebrate polyamine catabolism (2017), Biochemistry, 56, 458-467 .
[Keinaenen 2018] Keinaenen, T.A.; Grigorenko, N.; Khomutov, A.R.; Huang, Q.; Uimari, A.; Alhonen, L.; Hyvoenen, M.T.; Vepsaelaeinen, J. Controlling the regioselectivity and stereospecificity of FAD-dependent polyamine oxidases with the use of amine-attached guide molecules as conformational modulators (2018), Biosci. Rep., 38, BSR20180527 .
[Di Paolo 2019] Di Paolo, M.L.; Cervelli, M.; Mariottini, P.; Leonetti, A.; Polticelli, F.; Rosini, M.; Milelli, A.; Basagni, F.; Venerando, R.; Agostinelli, E.; Minarini, A. Exploring the activity of polyamine analogues on polyamine and spermine oxidase methoctramine, a potent and selective inhibitor of polyamine oxidase (2019), J. Enzyme Inhib. Med. Chem., 34, 740-752 .
[Khomutov 2018] Khomutov, M.; Hyvonen, M.; Simonian, A.; Weisell, J.; Vepsalainen, J.; Alhonen, L.; Kochetkov, S.; Keinanen, T.; Khomutov, A. Acetylated derivatives of C-methylated analogues of spermidine synthesis and interaction with N1-acetylpolyamine oxidase (2018), Mendeleev Commun., 28, 479-481 .